One lipid class (a kind of alpha-D-galactosyl-(1->3)-[alpha-L-fucosyl-(1->2)]-beta-D-galactosyl-(1->3)-N-acetyl-beta-D-galactosaminyl-(1->4)-beta-D-galactosyl-(1->4)-beta-D-glucosyl-(11')-ceramide), from SwissLipids.
SMILES: O[C@H]1[C@H](O[C@@H](O[C@@H]2[C@H]([C@H](O[C@@H]3[C@H](O)[C@H]([C@H](O[C@@H]4[C@H](O[C@@H](OC[C@@H]([C@@H](/C=C/CCCCCCCCCCCCCCC)O)NC(=O)*)[C@@H]([C@H]4O)O)CO)O[C@@H]3CO)O)O[C@H](CO)[C@@H]2O)NC(C)=O)[C@@H]([C@H]1O[C@H]5O[C@@H]([C@@H]([C@@H]([C@H]5O)O)O)CO)O[C@@H]6O[C@H]([C@H]([C@H]([C@@H]6O)O)O)C)CO

This is Ganglioside Gal(Fuc)-GA1(d20:1(4E)).